MNXR166914: reaction in the MetaNetX namespace

Reaction: ATP + a 1-acyl-sn-glycerol = ADP + a 1-acyl-sn-glycero-3-phosphate
Not balanced or not checked.
Compounds:
- ATP (MNXM3; chebi:30616), C10H12N5O13P3, charge -4, SMILES NC1=NC=NC2=C1N=CN2[C@@H]1O[C@H](COP(=O)([O-])OP(=O)([O-])OP(=O)([O-])[O-])[C@@H](O)[C@H]1O
- a 1-acyl-sn-glycerol (MNXM733606; chebi:64683), C4H7O4*, charge 0, SMILES [*]C(=O)OC[C@@H](O)CO
- ADP (MNXM40333; chebi:456216), C10H12N5O10P2, charge -3, SMILES NC1=NC=NC2=C1N=CN2[C@@H]1O[C@H](COP(=O)([O-])OP(=O)([O-])[O-])[C@@H](O)[C@H]1O
- a 1-acyl-sn-glycero-3-phosphate (MNXM728506; chebi:57970), C4H6O7P*, charge -2, SMILES [*]C(=O)OC[C@@H](O)COP(=O)([O-])[O-]

The same reaction in each source database:
- Rhea 33747: a 1-acyl-sn-glycerol + ATP = a 1-acyl-sn-glycero-3-phosphate + ADP + H(+)
